SBML model, repository marinaEM/Hipathia_IFN1_Renin-Angiotensin_analysis: 945 (part 2 of 2)

Organism: Homo sapiens

- NUP214: symbol sa1045; levels 0-1; fixed; GeneID 8021; UniProt P35658 NUP214; hgnc NUP214; Ensembl ENSG00000126883; hgnc 8064; refseq NM_005085
- AIFM1: symbol sa1071; levels 0-1; fixed; hgnc AIFM1; hgnc 8768; GeneID 9131; EC 1.6.99.-; UniProt O95831 AIFM1; Ensembl ENSG00000156709; refseq NM_001130846
- ELN: symbol sa1139; levels 0-1; fixed; GeneID 2006; UniProt P15502 ELN; hgnc 3327; Ensembl ENSG00000049540; hgnc ELN; refseq NM_000501
- ZNF318: symbol sa1204; levels 0-1; fixed; refseq NM_014345; UniProt Q5VUA4 ZNF318; hgnc ZNF318; hgnc 13578; Ensembl ENSG00000171467; GeneID 24149
- NUP58: symbol sa1044; levels 0-1; fixed; UniProt Q9BVL2 NUP58; Ensembl ENSG00000139496; hgnc NUP58; GeneID 9818; refseq NM_001008564; hgnc 20261
- CCDC86: symbol sa1315; levels 0-1; fixed; UniProt Q9H6F5 CCDC86; hgnc CCDC86; refseq NM_024098; hgnc 28359; GeneID 79080; Ensembl ENSG00000110104
- COMT: symbol sa1277; levels 0-1; fixed; Ensembl ENSG00000093010; UniProt P21964 COMT; hgnc COMT; hgnc 2228; EC 2.1.1.6; refseq NM_000754; GeneID 1312
- ERGIC1: symbol sa1383; levels 0-1; fixed; hgnc ERGIC1; Ensembl ENSG00000113719; hgnc 29205; GeneID 57222; refseq NM_020462; UniProt Q969X5 ERGIC1
- Mycophenolate_space_mofetil_drug: symbol sa1401; levels 0-1; fixed; PubChem 5281078
- Phosphatidyl_space_serine_simple_molecule: symbol sa1222; levels 0-1; fixed; PubChem 6323481
- NUP54: symbol sa1043; levels 0-1; fixed; UniProt Q7Z3B4 NUP54; refseq NM_001278603; Ensembl ENSG00000138750; hgnc 17359; hgnc NUP54; GeneID 53371
- TCF12: symbol sa1207; levels 0-1; fixed; Ensembl ENSG00000140262; hgnc 11623; GeneID 6938; UniProt Q99081 TCF12; hgnc TCF12; refseq NM_003205
- DLL1: symbol sa1135; levels 0-1; fixed; GeneID 28514; Ensembl ENSG00000198719; hgnc 2908; UniProt O00548 DLL1; refseq NM_005618; hgnc DLL1
- NOL10: symbol sa1343; levels 0-1; fixed; Ensembl ENSG00000115761; GeneID 79954; refseq NM_024894; UniProt Q9BSC4 NOL10; hgnc 25862; hgnc NOL10
- Ellagic_space_Acid_drug: symbol sa1234; levels 0-1; fixed; PubChem 5281855
- ADP_simple_molecule: symbol sa1201; levels 0-1; fixed; PubChem 6022; CHEBI:16761
- Nsp7_mitochondrion: symbol sa1430; levels 0-1; fixed; EC 3.4.19.12; EC 3.4.22.69; UniProt P0DTD1 rep; hgnc rep; EC 3.1.-.-; EC 2.7.7.48; EC 2.1.1.-; EC 3.4.22.-
- PCSK1: symbol sa1132; levels 0-1; fixed; hgnc 8743; UniProt P29120 PCSK1; hgnc PCSK1; Ensembl ENSG00000175426; EC 3.4.21.93; GeneID 5122; refseq NM_000439
- Hydroflumethiazide_drug: symbol sa1241; levels 0-1; fixed; PubChem 70876165
- Ribavirin_drug: symbol sa1405; levels 0-1; fixed; PubChem 37542
- ACSL3: symbol sa1247; levels 0-1; fixed; refseq NM_004457; EC 6.2.1.3; GeneID 2181; UniProt O95573 ACSL3; EC 6.2.1.15; Ensembl ENSG00000123983; hgnc ACSL3; hgnc 3570
- L-Asparagine_simple_molecule: symbol sa1353; levels 0-1; fixed; PubChem 6267; CHEBI:17196
- EXOSC2: symbol sa1322; levels 0-1; fixed; hgnc EXOSC2; refseq NM_014285; UniProt Q13868 EXOSC2; hgnc 17097; GeneID 23404; Ensembl ENSG00000130713
- COPS4: symbol sa1089; levels 0-1; fixed; GeneID 51138; Ensembl ENSG00000138663; refseq NM_001258006; UniProt Q9BT78 COPS4; hgnc 16702; hgnc COPS4; hgnc COPS7A; UniProt Q9UBW8 COPS7A
- AATF: symbol sa1330; levels 0-1; fixed; hgnc 19235; Ensembl ENSG00000275700; UniProt Q9NY61 AATF; GeneID 26574; hgnc AATF; refseq NM_012138
- Flavin_space_adenine_space_dinucleotide_drug: symbol sa1166; levels 0-1; fixed; PubChem 643975
- MPHOSPH10: symbol sa1312; levels 0-1; fixed; hgnc MPHOSPH10; GeneID 10199; hgnc 7213; Ensembl ENSG00000124383; UniProt O00566 MPHOSPH10; refseq NM_005791
- POLR2A: symbol sa1000; levels 0-1; fixed; refseq NM_000937; EC 2.7.7.48; UniProt P30876 POLR2B; GeneID 5430; GeneID 5431; hgnc POLR2B; hgnc 9187; UniProt P24928 POLR2A
- POLR2B: symbol sa1055; levels 0-1; fixed; Ensembl ENSG00000047315; hgnc POLR2B; refseq NM_000938; UniProt P30876 POLR2B; GeneID 5431; EC 2.7.7.6; hgnc 9188
- MAT2B: symbol sa962; levels 0-1; fixed; GeneID 27430; UniProt Q9NZL9 MAT2B; hgnc MAT2B; refseq NM_013283; Ensembl ENSG00000038274; hgnc 6905
- COPS6: symbol sa1086; levels 0-1; fixed; Ensembl ENSG00000168090; refseq NM_006833; GeneID 10980; hgnc COPS6; UniProt Q7L5N1 COPS6; hgnc 21749
- Nsp10_cell: symbol sa1257; levels 0-1; fixed; EC 3.4.19.12; EC 3.4.22.69; UniProt P0DTD1 rep; hgnc rep; EC 3.1.-.-; EC 2.7.7.48; EC 2.1.1.-; EC 3.4.22.-
- EXOSC3: symbol sa1333; levels 0-1; fixed; hgnc EXOSC3; UniProt Q9NQT5 EXOSC3; hgnc 17944; refseq NM_016042; GeneID 51010; Ensembl ENSG00000107371
- Nsp9_nucleus: symbol sa1424; levels 0-1; fixed; EC 2.7.7.48; EC 2.1.1.-; EC 3.4.19.12; EC 3.4.22.69; UniProt P0DTD1 rep; hgnc rep; EC 3.1.-.-; EC 3.4.22.-
- PTGS2: symbol sa1153; levels 0-1; fixed; Ensembl ENSG00000073756; hgnc 9605; hgnc PTGS2; UniProt P35354 PTGS2; refseq NM_000963; GeneID 5743; EC 1.14.99.1
- ZNF503: symbol sa964; levels 0-1; fixed; hgnc 23589; hgnc ZNF503; UniProt Q96F45 ZNF503; Ensembl ENSG00000165655; refseq NM_032772; GeneID 84858
- EXOSC8: symbol sa1356; levels 0-1; fixed; hgnc 17035; Ensembl ENSG00000120699; GeneID 11340; hgnc EXOSC8; refseq NM_181503; UniProt Q96B26 EXOSC8
- MEPCE: symbol sa1361; levels 0-1; fixed; hgnc MEPCE; Ensembl ENSG00000146834; EC 2.1.1.-; hgnc 20247; GeneID 56257; refseq NM_001194990; UniProt Q7L2J0 MEPCE
- Nsp12: symbol sa1184; levels 0-1; fixed; EC 3.4.19.12; EC 3.4.22.69; UniProt P0DTD1 rep; hgnc rep; EC 3.1.-.-; EC 2.7.7.48; EC 2.1.1.-; EC 3.4.22.-
- Nsp16: symbol sa1374; levels 0-1; fixed; EC 3.4.19.12; EC 3.4.22.69; hgnc rep; EC 3.1.-.-; GeneID 1489680; EC 2.7.7.48; EC 2.1.1.-; EC 3.4.22.-
- S-Adenosylmethionine_drug: symbol sa1146; levels 0-1; fixed; PubChem 34755
- GFER: symbol sa1386; levels 0-1; fixed; hgnc 4236; Ensembl ENSG00000127554; UniProt P55789 GFER; GeneID 2671; refseq NM_005262; EC 1.8.3.2; hgnc GFER
- 3,5-Dinitrocatechol_drug: symbol sa1287; levels 0-1; fixed; PubChem 3870203
- Ademetionine_drug: symbol sa1290; levels 0-1; fixed; PubChem 34755
- TAT: symbol sa1063; levels 0-1; fixed; EC 2.6.1.5; hgnc 11573; hgnc TAT; hgnc tat; GeneID 6898; Ensembl ENSG00000198650; UniProt A6MI22; refseq NM_000353
- RBM41: symbol sa1210; levels 0-1; fixed; hgnc 25617; Ensembl ENSG00000089682; refseq NM_018301; UniProt Q96IZ5 RBM41; hgnc RBM41; GeneID 55285
- EDNRA: symbol sa1116; levels 0-1; fixed; refseq NM_001166055; hgnc 3179; UniProt P25101 EDNRA; Ensembl ENSG00000151617; GeneID 1909; hgnc EDNRA
- PLAT: symbol sa1432; levels 0-1; fixed; EC 3.4.21.68; Ensembl ENSG00000104368; hgnc 9051; hgnc PLAT; UniProt P00750 PLAT; GeneID 5327; refseq NM_000930
- NUP62: symbol sa1042; levels 0-1; fixed; Ensembl ENSG00000213024; refseq NM_153719; UniProt P37198 NUP62; GeneID 23636; hgnc NUP62; hgnc 8066
- remdesivir_space__drug: symbol sa1188; levels 0-1; fixed; PubChem 121304016

Logical rules
- ZC3H7Acomp_complex: level 1 if sa1184 = 1 and sa1216 = 1; otherwise 0
   inputs: Nsp12 (activates), ZC3H7A_space_ (activates)
   PMID 32353859
   Pubmed:32353859
- ACcomp_complex: level 1 if sa1277 = 1 and sa1290 = 1; otherwise 0
   inputs: COMT (activates), Ademetionine_drug (activates)
   PMID 18486144, PMID 20196537
   Pubmed:20196537 Pubmed:18486144
- spartcomp_complex: level 1 if sa1428 = 1 and sa970 = 1; otherwise 0
   inputs: Nsp9_cell (activates), SPART (activates)
   PMID 32353859
   PMID:32353859
- AIFMFlaComp_complex: level 1 if sa1071 = 1 and sa1166 = 1; otherwise 0
   inputs: AIFM1 (activates), Flavin_space_adenine_space_dinucleotide_drug (activates)
   PMID 17016423, PMID 17139284, PMID 10592235
   PMID:17016423, 17139284, 10592235
- SAdComp2_complex: level 1 if sa1122 = 1 and sa1146 = 1; otherwise 0
   inputs: MAT2A (activates), S-Adenosylmethionine_drug (activates)
   PMID 12023972, PMID 12660248, PMID 11596649
   PMID:12660248, 12023972, 11596649
- DNCcomp_complex: level 1 if sa1277 = 1 and sa1293 = 1; otherwise 0
   inputs: COMT (activates), (3,4-DIHYDROXY-2-NITROPHENYL)(PHENYL)METHANONE_drug (activates)
   PMID 10592235
   Pubmed:10592235
- EDNRAmbComp_complex: level 1 if sa1116 = 1 and sa1172 = 1; otherwise 0
   inputs: EDNRA (activates), Ambrisentan_drug (activates)
   PMID 20811346, PMID 19601701, PMID 19389876, PMID 19920913
   PMID:20811346, 19920913, 19601701, 19389876
- COMT_complex: level 1 if sa1430 = 1 and sa1277 = 1; otherwise 0
   inputs: Nsp7_mitochondrion (activates), COMT (activates)
   PMID 32353859
   Pubmed:32353859
- IRcomp_complex: level 1 if sa1395 = 1 and sa1405 = 1; otherwise 0
   inputs: IMPDH2 (activates), Ribavirin_drug (activates)
   PMID 17016423, PMID 17139284
   Pubmed:17016423 Pubmed:17139284
- ZonisamideComp_complex: level 1 if sa1228 = 1 and sa1231 = 1; otherwise 0
   inputs: CA12 (activates), Zonisamide_drug (activates)
   PMID 17582922, PMID 18537527, PMID 17762320, PMID 19703035, PMID 18782051
   Pubmed:19703035 Pubmed:18782051 Pubmed:18537527 Pubmed:17762320 Pubmed:17582922
- MRPScomp_complex: level 1 if sa1325 = 1 and sa997 = 1 and sa1328 = 1; otherwise 0
   inputs: MRPS5 (activates), Nsp8 (activates), MRPS2 (activates)
   PMID 32353859
   Pubmed:32353859
- mat2bcomp_complex: level 1 if sa962 = 1 and sa1428 = 1; otherwise 0
   inputs: MAT2B (activates), Nsp9_cell (activates)
   PMID 32353859
   10.1038/s41586-020-2286-9 PMID:32353859 Taxonomy ID:2697049
- NECENVComp_complex: level 1 if sa1132 = 1 and sa1163 = 1; otherwise 0
   inputs: PCSK1 (activates), ENV (activates)
   PMID 8940009
   PMID:8940009
- GFERcomp_complex: level 1 if sa1422 = 1 and sa1386 = 1; otherwise 0
   inputs: Nsp10_mitochondrion (activates), GFER (activates)
   PMID 32353859
   Pubmed:32353859
- Nuclear_space_Pore_complex: level 1 if csa31 = 1 and csa30 = 1; otherwise 0
   inputs: nup2_complex (activates), nup1_complex (activates)
   PMID 32353859
   PMID:32353859
- RALAcomp_complex: level 1 if sa1430 = 1 and sa1270 = 1; otherwise 0
   inputs: Nsp7_mitochondrion (activates), RALA (activates)
   PMID 32353859
   PMID:32353859
- ZNF250comp_complex: level 1 if sa1426 = 1 and sa1415 = 1; otherwise 0
   inputs: Nsp14_nucleus (activates), ZNF250 (activates)
- RNArecognition_complex: level 1 if csa83 = 1 and sa1253 = 1; otherwise 0
   inputs: homodimer_complex (activates), ssRNAoligo_rna (activates)
   PMID 19153232
- SIRT5comp_complex: level 1 if sa1378 = 1 and sa1408 = 1; otherwise 0
   inputs: Nsp14_cell (activates), SIRT5 (activates)
   PMID 32353859
   Pubmed:32353859
- IMcomp_complex: level 1 if sa1395 = 1 and sa1398 = 1; otherwise 0
   inputs: IMPDH2 (activates), Mycophenolic_space_acid_drug (activates)
   PMID 17496727
- SRP54comp_complex: level 1 if sa997 = 1 and sa1369 = 1 and sa1372 = 1; otherwise 0
   inputs: Nsp8 (activates), SRP54 (activates), SRP19 (activates)
   PMID 32353859
   Pubmed:32353859
- EDN1-homo_complex_endoplasmic_space_reticulum (csa39): level 1 if csa36 = 1; otherwise 0
   inputs: EDN1-homo_complex_nucleus (csa36) (activates)
   PMID 16713569
   PMID:16713569
- nup1_complex: level 1 if sa1043 = 1 and sa1044 = 1 and sa1042 = 1; otherwise 0
   inputs: NUP54 (activates), NUP58 (activates), NUP62 (activates)
   PMID 12196509
   PMID:12196509
- SScomp_complex: level 1 if sa1408 = 1 and sa1412 = 1; otherwise 0
   inputs: SIRT5 (activates), Suramin_drug (activates)
   PMID 17355872
- DDX10comp_complex: level 1 if sa997 = 1 and sa1366 = 1; otherwise 0
   inputs: Nsp8 (activates), DDX10 (activates)
   PMID 32353859
   Pubmed:32353859
- lipidcomp_complex: level 1 if sa1225 = 1 and sa1222 = 1; otherwise 0
   inputs: SCARB1 (activates), Phosphatidyl_space_serine_simple_molecule (activates)
   PMID 16530182, PMID 16371234, PMID 15541376, PMID 14594995, PMID 15791597
   Pubmed:16530182 Pubmed:16371234 Pubmed:15791597 Pubmed:15541376 Pubmed:14594995
- AP2M1comp_complex: level 1 if sa1257 = 1 and sa1380 = 1; otherwise 0
   inputs: Nsp10_cell (activates), AP2M1 (activates)
   PMID 32353859
   Pubmed:32353859
- SEPSECScomp_complex: level 1 if sa997 = 1 and sa1337 = 1; otherwise 0
   inputs: Nsp8 (activates), SEPSECS (activates)
   PMID 32353859
   Pubmed:32353859
- gtfrnapoly_complex: level 1 if sa981 = 1 and sa1058 = 1 and sa1000 = 1 and sa1055 = 1 and sa1056 = 1 and sa1057 = 1; otherwise 0
   inputs: GTF2F2 (activates), GTF2B (activates), POLR2A (activates), POLR2B (activates), POLR2E (activates), POLR2G (activates)
   PMID 3860504, PMID 16878124, PMID 26496610, PMID 8662660, PMID 26344197, PMID 17643375
   [GTF2B] PMID:26344197, 16878124, 8662660 [POLR2A] PMID:26344197, 17643375, 3860504 [POLR2B] PMID:26344197, 17643375 [POLR2E] PMID:26344197, 11278533 [POLR2G] PMID:26496610, 17643375
- gtf2f2comp_complex: level 1 if sa1424 = 1 and sa981 = 1; otherwise 0
   inputs: Nsp9_nucleus (activates), GTF2F2 (activates)
   PMID 32353859
   PMID:32353859
- LOXcomp_complex: level 1 if sa1138 = 1 and sa1127 = 1 and sa1431 = 1; otherwise 0
   inputs: FBLN5 (activates), LOXL1 (activates), PLG (activates)
   PMID 21001709, PMID 14745449
   PMID:14745449
- MCcomp_complex: level 1 if sa1277 = 1 and sa1296 = 1; otherwise 0
   inputs: COMT (activates), 2-Methoxyestradiol_drug (activates)
   PMID 1170911
   Pubmed:1170911
- SCARB1_complex: level 1 if sa1430 = 1 and sa1225 = 1; otherwise 0
   inputs: Nsp7_mitochondrion (activates), SCARB1 (activates)
   PMID 32353859
   Pubmed:32353859
- FOCADcomp_complex: level 1 if sa1318 = 1 and sa1183 = 1 and sa997 = 1; otherwise 0
   inputs: FOCAD (activates), Nsp7_cell (activates), Nsp8 (activates)
   doi: 10.1101/2020.06.17.156455
- NCcomp_complex: level 1 if sa1277 = 1 and sa1284 = 1; otherwise 0
   inputs: COMT (activates), Entacapone_drug (activates)
   PMID 11873938, PMID 12538800, PMID 11939936, PMID 11440283, PMID 10439935, PMID 10882160
   Pubmed:12876237 Pubmed:12538800 Pubmed:11752352 Pubmed:11939936 Pubmed:11873938 Pubmed:11440283 Pubmed:10981253 Pubmed:10439935 Pubmed:9808337 Pubmed:10882160
- GDPcomp_complex: level 1 if sa1270 = 1 and sa1274 = 1; otherwise 0
   inputs: RALA (activates), GDP_simple_molecule (activates)
   PMID 10592235
   Pubmed:10592235
- znfcomp_complex: level 1 if sa1424 = 1 and sa964 = 1; otherwise 0
   inputs: Nsp9_nucleus (activates), ZNF503 (activates)
   PMID 32353859
   PMID:32353859
- NEC1_complex: level 1 if sa962 = 1 and sa1132 = 1; otherwise 0
   inputs: MAT2B (activates), PCSK1 (activates)
   PMID 25544563
   PMID:25544563
- IMercomp_complex: level 1 if sa1395 = 1 and sa1402 = 1; otherwise 0
   inputs: IMPDH2 (activates), Mercaptopurine_drug (activates)
   PMID 18506437, PMID 11752352
   Pubmed:18506437 Pubmed:11752352
- NOL10comp_complex: level 1 if sa997 = 1 and sa1343 = 1; otherwise 0
   inputs: Nsp8 (activates), NOL10 (activates)
   PMID 32353859
   Pubmed:32353859
- MAT_complex: level 1 if sa1123 = 1 and sa1122 = 1 and sa962 = 1; otherwise 0
   inputs: MAT1A (activates), MAT2A (activates), MAT2B (activates)
   PMID 21516116, PMID 12671891, PMID 26186194, PMID 28514442, PMID 27548429, PMID 25416956
   [MAT1A] PMID:28514442, 26186194 [MAT2A] PMID:28514442, 27548429, 26186194, 25416956, 22863883, 21516116, 12671891
- AP2A2comp_complex: level 1 if sa1257 = 1 and sa1392 = 1; otherwise 0
   inputs: Nsp10_cell (activates), AP2A2 (activates)
   PMID 32353859
   Pubmed:32353859
- EDNRASitaComp_complex: level 1 if sa1116 = 1 and sa1169 = 1; otherwise 0
   inputs: EDNRA (activates), Sitaxentan_drug (activates)
   PMID 17472992, PMID 10961375, PMID 11849873, PMID 11704565, PMID 11752352, PMID 11728166
   PMID:17472992, 11752352, 11849873, 11728166, 11447307, 11704565, 10961375
- homodimer_complex: level 1 if sa1428 = 1; otherwise 0
   inputs: Nsp9_cell (activates)
   PMID 19153232
   https://pubmed.ncbi.nlm.nih.gov/19153232/
- EXOCcomp_complex: level 1 if sa1322 = 1 and sa997 = 1 and sa1333 = 1 and sa1335 = 1 and sa1356 = 1; otherwise 0
   inputs: EXOSC2 (activates), Nsp8 (activates), EXOSC3 (activates), EXOSC5 (activates), EXOSC8 (activates)
   PMID 32353859
   Pubmed:32353859
- TCFcomp_complex: level 1 if sa1184 = 1 and sa1207 = 1; otherwise 0
   inputs: Nsp12 (activates), TCF12 (activates)
   PMID 32353859
   Piubmed:32353859
- nup2_complex: level 1 if sa1045 = 1 and sa1046 = 1; otherwise 0
   inputs: NUP214 (activates), NUP88 (activates)
   PMID 9049309
   PMID:9049309
- Nsp7812_complex_cell (csa64): level 1 if (sa1188 = 1 or sa1435 = 1) and csa63 = 1 and sa1189 = 1; otherwise 0
   inputs: Nsp7812_complex_cell (csa63) (activates), RdRpassembled_rna (activates), remdesivir_space__drug (activates), favipiravir_drug (activates)
   PMID 32405421
   DOI: 10.1126/science.abc1560
- SPcomp_complex: level 1 if sa1337 = 1 and sa1340 = 1; otherwise 0
   inputs: SEPSECS (activates), Pyridoxal_space_phosphate_simple_molecule (activates)
   PMID 17194211, PMID 11481605
   Pubmed:17194211 Pubmed:11481605
- TCcomp_complex: level 1 if sa1277 = 1 and sa1281 = 1; otherwise 0
   inputs: COMT (activates), Tolcapone_drug (activates)
   PMID 11873938, PMID 17063156, PMID 12538800, PMID 20502133, PMID 10882160, PMID 18046910
   Pubmed:20502133 Pubmed:19503773 Pubmed:17063156 Pubmed:18046910 Pubmed:15697329 Pubmed:12538800 Pubmed:11752352 Pubmed:11873938 Pubmed:10882160 Pubmed:9917075
- EDN1-homo_complex_nucleus (csa42): level 1 if csa36 = 1 and sa1086 = 1; otherwise 0
   inputs: EDN1-homo_complex_nucleus (csa36) (activates), COPS6 (activates)
   PMID 16169070
   PMID:16169070
- PEG10comp_complex: level 1 if sa1378 = 1 and sa1418 = 1; otherwise 0
   inputs: Nsp14_cell (activates), PEG10 (activates)
- Fibrillin_complex_human_space_host (csa51): level 1 if csa8 = 1 and sa1139 = 1 and sa1431 = 1; otherwise 0
   inputs: Fibrillin_complex_human_space_host (csa8) (activates), ELN (activates), PLG (activates)
   PMID 21001709, PMID 10544250, PMID 10825173
   PMID:10825173, 10544250
- RGcomp_complex_cell (csa101): level 1 if sa1305 = 1 and sa1274 = 1; otherwise 0
   inputs: RHOA (activates), GDP_simple_molecule (activates)
   PMID 17016423, PMID 17139284, PMID 10592235
   Pubmed:17016423 Pubmed:17139284 Pubmed:10592235
- SAdComp_complex: level 1 if sa1123 = 1 and sa1146 = 1; otherwise 0
   inputs: MAT1A (activates), S-Adenosylmethionine_drug (activates)
   PMID 12060674, PMID 11301045, PMID 12660248, PMID 12631701
   PMID:12631701, 12660248, 12060674, 11301045
- ACSLcomp_complex: level 1 if sa1247 = 1 and sa1183 = 1; otherwise 0
   inputs: ACSL3 (activates), Nsp7_cell (activates)
   PMID 32353859
   Pubmed:32353859
- EDNRAcetComp_complex: level 1 if sa1116 = 1 and sa1180 = 1; otherwise 0
   inputs: EDNRA (activates), Acetylsalicylic_space_acid_drug (activates)
   PMID 10727528
   PMID:10727528
- AATFcomp_complex: level 1 if sa997 = 1 and sa1330 = 1; otherwise 0
   inputs: Nsp8 (activates), AATF (activates)
   PMID 32353859
   Pubmed:32353859
- eifcomp_complex: level 1 if sa1424 = 1 and sa985 = 1; otherwise 0
   inputs: Nsp9_nucleus (activates), EIF4H (activates)
   PMID 32353859
   PMID:32353859
- RBMcomp_complex: level 1 if sa1184 = 1 and sa1210 = 1; otherwise 0
   inputs: Nsp12 (activates), RBM41 (activates)
   PMID 32353859
   Pubmed:32353859
- NspComp_complex: level 1 if sa997 = 1 and sa1428 = 1; otherwise 0
   inputs: Nsp8 (activates), Nsp9_cell (activates)
   PMID 14962394
   PMID:14962394
- MYCBPcomp_complex: level 1 if sa1184 = 1 and sa1219 = 1; otherwise 0
   inputs: Nsp12 (activates), MYCBP2 (activates)
   PMID 32353859
   PUBMED:32353859
- dcafcomp_complex: level 1 if sa1424 = 1 and sa983 = 1; otherwise 0
   inputs: Nsp9_nucleus (activates), DCAF7 (activates)
   PMID 32353859
   PMID:32353859
- LARPcomp_complex: level 1 if sa1184 = 1 and sa1213 = 1; otherwise 0
   inputs: Nsp12 (activates), LARP4B_space_ (activates)
   PMID 32353859
   PUBMED:32353859
- EAcomp_complex: level 1 if sa1228 = 1 and sa1234 = 1; otherwise 0
   inputs: CA12 (activates), Ellagic_space_Acid_drug (activates)
   PMID 20185318
   Pubmed:20185318
- mibcomp_complex: level 1 if sa1428 = 1 and sa977 = 1; otherwise 0
   inputs: Nsp9_cell (activates), MIB1 (activates)
   PMID 32353859
   PMID:32353859
- TAT-HIV_complex: level 1 if sa981 = 1 and sa1063 = 1; otherwise 0
   inputs: GTF2F2 (activates), TAT (activates)
   PMID 8934526
   PMID:8934526
- INPDH2comp_complex: level 1 if sa1426 = 1 and sa1395 = 1; otherwise 0
   inputs: Nsp14_nucleus (activates), IMPDH2 (activates)
   PMID 32353859
   Pubmed:32353859
- FGCOMP_complex: level 1 if sa1386 = 1 and sa1389 = 1; otherwise 0
   inputs: GFER (activates), FAD_simple_molecule (activates)
   PMID 10592235
   Pubmed:10592235
- MIBcomp_complex: level 1 if sa977 = 1 and sa1135 = 1; otherwise 0
   inputs: MIB1 (activates), DLL1 (activates)
   PMID 21985982
   PMID:21985982, 27510968
- CCDCcomp_complex: level 1 if sa997 = 1 and sa1315 = 1; otherwise 0
   inputs: Nsp8 (activates), CCDC86 (activates)
   PMID 32353859
   Pubmed:32353859
- RAB7comp_complex: level 1 if sa1430 = 1 and sa1300 = 1; otherwise 0
   inputs: Nsp7_mitochondrion (activates), RAB7A (activates)
   PMID 32353859
- SRP72comp_complex: level 1 if sa1346 = 1 and sa1183 = 1; otherwise 0
   inputs: SRP72 (activates), Nsp7_cell (activates)
   PMID 32353859
   Pubmed:32353859
- NECINsComp_complex: level 1 if sa1132 = 1 and sa1160 = 1; otherwise 0
   inputs: PCSK1 (activates), Insulin (activates)
   PMID 17016423, PMID 17139284
   PMID:17016423, 17139284
- EDN1-homo_complex_endoplasmic_space_reticulum (csa44): level 1 if csa43 = 1; otherwise 0
   inputs: EDN1-homo_complex_nucleus (csa43) (activates)
   PMID 16713569
   PMID:16713569
- EDN1-homo_complex_nucleus (csa37): level 1 if sa1077 = 1 and csa36 = 1; otherwise 0
   inputs: BAG6 (activates), EDN1-homo_complex_nucleus (csa36) (activates)
   PMID 16169070
   PMID:16169070
- DCcomp_complex: level 1 if sa1277 = 1 and sa1287 = 1; otherwise 0
   inputs: COMT (activates), 3,5-Dinitrocatechol_drug (activates)
   PMID 17016423, PMID 17139284, PMID 10592235
   Pubmed:17016423 Pubmed:17139284 Pubmed:10592235
- NARS2comp_complex: level 1 if sa997 = 1 and sa1349 = 1; otherwise 0
   inputs: Nsp8 (activates), NARS2 (activates)
- HFTcomp_complex: level 1 if sa1228 = 1 and sa1241 = 1; otherwise 0
   inputs: CA12 (activates), Hydroflumethiazide_drug (activates)
   PMID 19119014
   Pubmed:19119014
- NLcomp_complex: level 1 if sa1349 = 1 and sa1353 = 1; otherwise 0
   inputs: NARS2 (activates), L-Asparagine_simple_molecule (activates)
   PMID 12874385, PMID 16753178
   Pubmed:16753178 Pubmed:12874385
- EDN1-homo_complex_cell: level 1 if csa38 = 1 and sa1116 = 1; otherwise 0
   inputs: EDN1-homo_complex_human_space_host (activates), EDNRA (activates)
   PMID 7509919
   PMID:7509919
- ZNFcomp_complex: level 1 if sa1184 = 1 and sa1204 = 1; otherwise 0
   inputs: Nsp12 (activates), ZNF318 (activates)
   PMID 32353859
   Pubmed:32353859
- Nsp7812_complex_cell (csa63): level 1 if sa997 = 1 and sa1183 = 1 and sa1184 = 1; otherwise 0
   inputs: Nsp8 (activates), Nsp7_cell (activates), Nsp12 (activates)
   doi: 10.1101/2020.03.16.993386 doi: 10.1101/2020.03.31.019216
- MPHOSPHcomp_complex: level 1 if sa997 = 1 and sa1312 = 1; otherwise 0
   inputs: Nsp8 (activates), MPHOSPH10 (activates)
   PMID 32353859
   Pubmed:32353859
- s389_complex: level 1 if sa1184 = 1 and sa1198 = 1; otherwise 0
   inputs: Nsp12 (activates), BCKDK (activates)
   PMID 32353859
   Pubmed:32353859
- MEPCEcomp_complex: level 1 if sa997 = 1 and sa1361 = 1 and sa1364 = 1; otherwise 0
   inputs: Nsp8 (activates), MEPCE (activates), LARP7 (activates)
   PMID 24778252, PMID 32353859, PMID 29845934, PMID 18483487, PMID 26725010, PMID 17643375
   PUBMED:32353859 Pubmed:29845934 Pubmed:26725010 Pubmed:24778252 Pubmed:18483487 Pubmed:17643375
- CYB5R3comp_complex: level 1 if sa1430 = 1 and sa1260 = 1; otherwise 0
   inputs: Nsp7_mitochondrion (activates), CYB5R3 (activates)
   PMID 32353859
   PMID: 32353859
- RGcomp_complex_cell (csa99): level 1 if sa1300 = 1 and sa1274 = 1; otherwise 0
   inputs: RAB7A (activates), GDP_simple_molecule (activates)
   PMID 10592235
   Pubmed:10592235
- ADPcomp_complex: level 1 if sa1198 = 1 and sa1201 = 1; otherwise 0
   inputs: BCKDK (activates), ADP_simple_molecule (activates)
   PMID 17016423, PMID 17139284, PMID 10592235
   Pubmed:17016423 Pubmed:17139284 Pubmed:10592235
- PTGScomp_complex: level 1 if sa1153 = 1 and sa1154 = 1; otherwise 0
   inputs: PTGS2 (activates), Rofecoxib_drug (activates)
   PMID 20724158, PMID 10555907, PMID 10693877, PMID 10643177, PMID 11398914, PMID 20166930
   PMID: 20724158, 20166930, 11752352, 11398914, 10693877,10555907, 10580458, 10566562, 10643177
- RHOA7comp_complex: level 1 if sa1430 = 1 and sa1305 = 1; otherwise 0
   inputs: Nsp7_mitochondrion (activates), RHOA (activates)
   PMID 32353859
   Pubmed:32353859
- NGDNcomp_complex: level 1 if sa997 = 1 and sa1358 = 1; otherwise 0
   inputs: Nsp8 (activates), NGDN (activates)
   PMID 32353859
   Pubmed:32353859
- CA12comp_complex: level 1 if sa1183 = 1 and sa1228 = 1; otherwise 0
   inputs: Nsp7_cell (activates), CA12 (activates)
   doi: 10.1101/2020.06.17.156455
- BZcomp_complex: level 1 if sa1228 = 1 and sa1244 = 1; otherwise 0
   inputs: CA12 (activates), Benzthiazide_drug (activates)
   PMID 19119014
   Pubmed:19119014
- EDNRMacComp_complex: level 1 if sa1116 = 1 and sa1177 = 1; otherwise 0
   inputs: EDNRA (activates), Macitentan_drug (activates)
   PMID 24261583, PMID 22862294, PMID 22458347
   PMID:24261583, 22862294, 22458347
- nek9comp_complex: level 1 if sa1424 = 1 and sa979 = 1; otherwise 0
   inputs: Nsp9_nucleus (activates), NEK9 (activates)
   PMID 32353859
   PMID:32353859
- Fibrillincomp_complex: level 1 if csa8 = 1 and sa1138 = 1 and sa1428 = 1 and sa1431 = 1; otherwise 0
   inputs: Fibrillin_complex_human_space_host (csa8) (activates), FBLN5 (activates), Nsp9_cell (activates), PLG (activates)
   PMID 32353859
   PMID:32353859
- FADcomp_complex: level 1 if sa1260 = 1 and sa1389 = 1; otherwise 0
   inputs: CYB5R3 (activates), FAD_simple_molecule (activates)
   PMID 17016423, PMID 17139284, PMID 10592235
   Pubmed:17016423 Pubmed:17139284 Pubmed:10592235
- COPS_complex_nucleus (csa41): level 1 if sa1085 = 1 and csa40 = 1; otherwise 0
   inputs: Vpr (activates), COPS_complex_nucleus (csa40) (activates)
   PMID 22190034, PMID 12237292
   PMID:22190034, 12237292
- SPARTcomp_complex: level 1 if sa970 = 1 and sa1071 = 1; otherwise 0
   inputs: SPART (activates), AIFM1 (activates)
   PMID 19765186
   PMID:19765186
- HCTcomp_complex: level 1 if sa1228 = 1 and sa1237 = 1; otherwise 0
   inputs: CA12 (activates), Hydrochlorothiazide_drug (activates)
   PMID 19119014
   Pubmed:19119014
- EDN1-homo_complex_nucleus (csa43): level 1 if csa36 = 1 and sa1108 = 1; otherwise 0
   inputs: EDN1-homo_complex_nucleus (csa36) (activates), UBQLN4 (activates)
   PMID 16713569
   PMID:16713569
- NADHcomp_complex: level 1 if sa1260 = 1 and sa1264 = 1; otherwise 0
   inputs: CYB5R3 (activates), NADH_simple_molecule (activates)
   PMID 17341833, PMID 17040106, PMID 17401193, PMID 17082011, PMID 16814740
   Pubmed:17341833 Pubmed:17401193 Pubmed:17040106 Pubmed:17082011 Pubmed:16814740
- RofecoxibComp_complex: level 1 if sa1139 = 1 and sa1154 = 1; otherwise 0
   inputs: ELN (activates), Rofecoxib_drug (activates)
   PMID 17620346, PMID 16679386
   PMID: 17620346, 16679386
- NEKs_complex: level 1 if sa979 = 1 and sa1067 = 1 and sa1066 = 1; otherwise 0
   inputs: NEK9 (activates), NEK7 (activates), NEK6 (activates)
   PMID 17353931, PMID 26186194, PMID 20873783, PMID 12101123, PMID 28514442, PMID 12840024
   [NEK6] PMID:28514442, 26186194, 20873783, 17353931, 12840024, 12101123 [NEK7] PMID: 12101123, 20562859, 12840024
- dcafznf_complex: level 1 if sa964 = 1 and sa983 = 1; otherwise 0
   inputs: ZNF503 (activates), DCAF7 (activates)
   PMID 27705803
   PMID:27705803
- ERGIC1comp_complex: level 1 if sa1429 = 1 and sa1383 = 1; otherwise 0
   inputs: Nsp10_nucleus (activates), ERGIC1 (activates)
   PMID 32353859
   Pubmed:32353859
- Nuclear_space_Pore_space_comp_complex: level 1 if csa10 = 1 and sa1428 = 1; otherwise 0
   inputs: Nuclear_space_Pore_complex (activates), Nsp9_cell (activates)
   PMID 32353859
   PMID:32353859
- COPS_complex_nucleus (csa40): level 1 if sa1090 = 1 and sa1089 = 1 and sa1087 = 1 and sa1086 = 1 and sa1088 = 1 and sa1091 = 1; otherwise 0
   inputs: COPS2 (activates), COPS4 (activates), COPS5 (activates), COPS6 (activates), COPS7A (activates), COPS8 (activates)
   PMID 10903862, PMID 26186194, PMID 23408908, PMID 11967155, PMID 26344197, PMID 27173435
   [COPS4]PMID:16045761, 19295130, 26186194, 28514442, 27173435, 22939629, 22863883, 26344197 [COPS5]PMID:19615732, 18850735, 16045761, 21145461, 19295130, 28514442, 27173435, 16624822, 23408908, 22939629, 22863883, 26344197, 10903862, 26976604 [COPS6] PMID:10903862, 26344197, 22863883, 22939629, 27173435, 28514442, 26186194, 19295130, 21145461, 16045761, 19615732 [COPS7A] PMID:19295130, 26186194, 26496610, 28514442, 12628923, 27833851, 22939629, 22863883, 26344197, 10903862 [COPS8] PMID:16045761, 26186194, 28514442, 27173435, 11967155, 22939629, 22863883, 26344197, 9707402
- pathogen_complex: level 1 if sa1257 = 1 and sa1374 = 1 and sa1376 = 1 and sa1378 = 1 and sa1428 = 1; otherwise 0
   inputs: Nsp10_cell (activates), Nsp16 (activates), NEMF (activates), Nsp14_cell (activates), Nsp9_cell (activates)
   doi: 10.1101/2020.03.31.019216 doi: 10.1101/2020.04.17.047498 doi: 10.1101/2020.04.26.061705 doi: 10.1101/2020.06.17.156455
- EDN1-homo_complex_nucleus (csa36): level 1 if sa1074 = 1 and sa1074 = 1; otherwise 0
   inputs: EDN1 (activates)
   PMID 15568807
   PMID:15568807
- SBNOcomp_complex: level 1 if sa1184 = 1 and sa1195 = 1; otherwise 0
   inputs: Nsp12 (activates), SBNO1 (activates)
   PMID 32353859
   Pubmed:32353859
- EDN1-homo_complex_human_space_host: level 1 if csa36 = 1; otherwise 0
   inputs: EDN1-homo_complex_nucleus (csa36) (activates)
   PMID 17678888, PMID 16741042, PMID 20837776, PMID 11603923
   PMID:17678888, 11603923, 16741042, 20837776
- PLG: level 1 if sa1431 = 1 and sa1432 = 1 and sa1434 = 1; otherwise 0
   inputs: PLG (activates), PLAT (activates), Nafamostat_drug (activates)
   PMID 5006793
- virus_replication_phenotype: level 1 if csa64 = 1; otherwise 0
   inputs: Nsp7812_complex_cell (csa64) (activates)
- EDN1: level 1 if sa1006 = 1 or sa1006 = 1; otherwise 0
   inputs: EDN1_rna (activates)
   PMID 20837776, PMID 20837776
   PMID:20837776 10.1096/fj.10-161612 PMID:20837776
- Mycophenolic_space_acid_drug: level 1 if sa1401 = 1; otherwise 0
   inputs: Mycophenolate_space_mofetil_drug (activates)
   PMID 15570183
   PubMed:15570183
- EDN1_rna: level 1 if sa983 = 1; otherwise 0
   inputs: DCAF7 (activates)
   PMID 27880803
   https://doi.org/10.1371/journal.pone.0166984 PMID:27880803
- Neutrophil_activation_phenotype: level 1 if csa85 = 1; otherwise 0
   inputs: pathogen_complex (activates)